nitrite(in) + H(+)(out) = nitrite(out) + H(+)(in)
Rhea reaction RHEA:28979

Left side:
- nitrite (inside): CHEBI:16301; formula NO2, charge -1; SMILES O=N[O-]
- H(+) [hydron] (outside): CHEBI:15378; formula H, charge 1; SMILES [H+]
Right side:
- nitrite (outside): CHEBI:16301; formula NO2, charge -1; SMILES O=N[O-]
- H(+) [hydron] (inside): CHEBI:15378; formula H, charge 1; SMILES [H+]
Reaction SMILES (left to right): O=N[O-].[H+]>>O=N[O-].[H+]
Status: approved, transport across a membrane, chemically balanced.
Cross-references: MetaCyc TRANS-RXN-26

Literature: PMID:18691156
